Organism: Shewanella halifaxensis (strain HAW-EB4)

Member: Phosphate acyltransferase, gene plsX (Shal_1774), UniProt B0TQU4, EC 2.3.1.274
  a fatty acyl-[ACP] + phosphate = an acyl phosphate + holo-[ACP] [RHEA:42292]
  Location: Cytoplasm
  Evidence for the pathway: by sequence model
Member: Glycerol-3-phosphate acyltransferase, gene plsY (Shal_1010), UniProt B0TIN9, EC 2.3.1.275
  an acyl phosphate + sn-glycerol 3-phosphate = a 1-acyl-sn-glycero-3-phosphate + phosphate [RHEA:34075]
  Location: Cell inner membrane; Multi-pass membrane protein
  Function: Catalyzes the transfer of an acyl group from acyl-phosphate (acyl-PO(4)) to glycerol-3-phosphate (G3P) to form lysophosphatidic acid (LPA). This enzyme utilizes acyl-phosphate as fatty acyl donor, but not acyl-CoA or acyl-ACP.
  Evidence for the pathway: by sequence model

Pathway: phospholipid metabolism (lipid metabolism) in Shewanella halifaxensis (strain HAW-EB4).
